iCstr1115FB23 (BioModels MODEL2304270002): Indole alkaloid biosynthesis
Organism: Corynebacterium striatum
1 reaction.

- H+ + L-Tryptophan => CO2 + Tryptamine cytosol in the default. L-Tryptophan decarboxy-lyase (EC 4.1.1.28), no gene assigned.